hypothetical protein (PA4800)

Organism: Pseudomonas aeruginosa PAO1
Location: Unknown
General function: metabolic process
Specific function: methyltransferase activity

Gene Ontology:
Function: methyltransferase activity
Process: metabolic process